8-Br-cGMP
KEGG compound C13817
Also called: 8-Bromocyclic GMP

[Properties]
Formula: C10H11BrN5O7P
Exact mass: 422.9579
Mol weight: 424.10

[Cross-references]
CAS: 31356-94-2
PubChem: 854062
ChEBI: 64108
PDB-CCD: 6J7[PDBj]
NIKKAJI: J314.094F
